Reaction: verbascose (MNXM7880) [side 1] = verbascose (MNXM7880) [side 2]
Mass and charge balanced. Transport between compartments.
Compounds:
- verbascose (MNXM7880; chebi:28586), C30H52O26, charge 0, SMILES OC[C@H]1O[C@H](OC[C@H]2O[C@H](OC[C@H]3O[C@H](OC[C@H]4O[C@H](O[C@]5(CO)O[C@H](CO)[C@@H](O)[C@@H]5O)[C@H](O)[C@@H](O)[C@@H]4O)[C@H](O)[C@@H](O)[C@H]3O)[C@H](O)[C@@H](O)[C@H]2O)[C@H](O)[C@@H](O)[C@H]1O

The same reaction in each source database:
- ModelSEED: Verbascose [outside] = Verbascose [inside]
- ModelSEED: Verbascose [inside] = Verbascose [outside]

Names: TRANS-RXNAVI-26433.ce.brachyexp.CPD-8065_CPD-8065; TR_met643_c_p; TR_met643_c_v; TR_met643_c_r

Source identifiers: ModelSEED rxn29425, ModelSEED rxn32089, ModelSEED rxn32092, ModelSEED rxn32094
MetaNetX MNXR178757
